Macrophage-derived exosomal miR-18a in NPC and the involvement of TGFBR3-mediated TGFB signaling pathway
microRNA-18a from M2 Macrophages Inhibits TGFBR3 to Promote Nasopharyngeal Carcinoma Progression and Tumor Growth via TGF-β Signaling Pathway. Ya Peng, et al. Nanoscale Res Lett. 2020;15:196. PMC7532261, F10

Schematic representation of macrophage-derived exosomal miR-18a in NPC and the involvement of TGFBR3-mediated TGF-β signaling pathway

Possible Homo sapiens genes, matched automatically to the figure's text: TGFBR3, TGFB1, TGFB2, TGFB3
